Olfr305 (MGI:MGI:3030139)
Organism: Mus musculus
Type: Gene Ontology causal activity model

Annotated activities:
- Or14a259 acts causally upstream of or within sensory perception of smell [PMID 14611657]
- Or14a259 acts causally upstream of or within G protein-coupled receptor signaling pathway [PMID 14611657]
- Or14a259 has olfactory receptor activity [PMID 14611657]
Other statements:
- Or14a259 (located in membrane) [PMID 14611657]